Transport systems of one family in the Transporter Classification Database (Putative transport proteins).

Archaeal 4 TMS protein of 171 aas
Example: 4DMT protein of Natrialba magadii (Natronobacterium magadii)

SPW repeat protein of 157 aas and 4 TMSs.
Example: UP of Natrialba taiwanensis

Uncharacterized protein of 184 aas and 4 TMSs.
Example: UP of Saccharomonospora marina

SPW repeat protein of 110 aas and 3 or 4 TMSs
Example: SPW repeat protein of Natronococcus jeotgali

Uncharacterized protein of 121 aas and 4 TMSs
Example: UP of Nitrolancea hollandica

This is The Unknown IT-7 (UIT7) Family (TC 9.B.54).